Automatic matches of the figure's words to Homo sapiens gene names (unchecked): AQP2, CFTR, NEK8, SHH, GPR161, SMO, GLI3
Automatic matches of the figure's words to Mus musculus gene names (unchecked): Aqp2, Cftr, ac, Nek8, Shh, Gpr161, Smo, Gli3

Caption: Ciliary GPCR signaling. (A) The vasopressin receptor type 2 (V2R) is located in the ciliary membrane. When activated, signal transduction via Gs alpha subunit (Gαs) leads to increased production of cAMP by adenylate cyclase (AC) and subsequent activation of protein kinase A (PKA). PKA phosphorylates aquaporin 2 (AQP2), which translocates to the apical cell membrane leading to increased water reabsorption. In addition, PKA phosphorylates the cystic fibrosis transmembrane conductance regulator (CFTR), leading to transport of Cl– ions and fluid secretion into the lumen, and CREB and STAT3, enhancing transcription. Other downstream effects include increased CDK signaling. Opening of the polycystin-1/polycystin-2 (PC1/PC2) complex in response to urine flow inhibits the cAMP/PKA pathway via inhibition of AC5/6 and through PDE4C. (B) Other main ciliary GPCRs are Smo and the constitutively active Shh receptor GPR161. In the absence of Shh, Ptch1 excludes and inhibits Smo, leading to repression of Gli transcription factors by SuFu, and GPR161 signaling leads to increased cAMP-dependent activation of PKA. Elevated PKA further represses Gli transcription factors. Binding of a Hh ligand leads to entry of Smo and consequent removal of GPR161 from the ciliary membrane, resulting in decreased cAMP/PKA activity and activation of Gli transcription factors.
Paper: Renal Ciliopathies: Sorting Out Therapeutic Approaches for Nephronophthisis. Marijn F. Stokman, et al. Front Cell Dev Biol. 2021;9:653138. PMC8155538, F2
Pathway figure: Renal Ciliopathies: Sorting Out Therapeutic Approaches for Nephronophthisis
